Pathway: lipoprotein biosynthesis (diacylglyceryl transfer)
Organism: Campylobacter jejuni subsp. doylei (strain ATCC BAA-1458 / RM4099 / 269.97)

Class: Protein modification

Member: Phosphatidylglycerol--prolipoprotein diacylglyceryl transferase, gene lgt (JJD26997_1550), UniProt A7H4X1, EC 2.5.1.145
  L-cysteinyl-[prolipoprotein] + a 1,2-diacyl-sn-glycero-3-phospho-(1'-sn-glycerol) = an S-1,2-diacyl-sn-glyceryl-L-cysteinyl-[prolipoprotein] + sn-glycerol 1-phosphate + H(+) [RHEA:56712]
  Location: Cell inner membrane; Multi-pass membrane protein
  Evidence for the pathway: by sequence model
